ALPL (Homo sapiens): relations recorded in Recon X
The pairs below are inferred automatically from reactions and complexes. Any citations are for those, not for the pair itself.

ALPL catalyses a step that follows the step catalysed by AACS [PMID 3741411, 6884990, 10884298, 12239217, 12543708, 12623130 and 1 more]; AANAT [PMID 3741411, 6884990, 8661026, 10884298, 12239217, 12543708 and 1 more]; ACAT2 [PMID 3741411, 6884990, 10884298, 12239217, 12543708, 15026425]; ACOT12 [PMID 3741411, 6109001, 6884990, 10884298, 12239217, 12543708 and 3 more]; ACOT6 [PMID 3741411, 6884990, 9153233, 10092594, 10578051, 10817395 and 10 more]; ACSL1 [PMID 3741411, 6884990, 10884298, 12239217, 12543708, 15026425 and 1 more]; ACSL3 [PMID 3741411, 6884990, 10884298, 12239217, 12543708, 15026425 and 1 more]; ACSL4 [PMID 3741411, 6884990, 10884298, 12239217, 12543708, 15026425 and 1 more]; AGPAT1 [PMID 3741411, 6884990, 10884298, 12239217, 12543708, 15026425]; AGPAT2 [PMID 3741411, 6884990, 10884298, 12239217, 12543708, 15026425]; AGPAT4 [PMID 3741411, 6884990, 10884298, 12239217, 12543708, 15026425]; AGPAT5 [PMID 3741411, 6884990, 10884298, 12239217, 12543708, 15026425]; ALDH1A3 [PMID 3741411, 6884990, 10884298, 12239217, 12543708, 12810727 and 1 more]; ALDH3A1 [PMID 3741411, 6884990, 10884298, 12239217, 12543708, 12810727 and 1 more]; ALDH3B1 [PMID 3741411, 6884990, 10884298, 12239217, 12543708, 12810727 and 1 more]; ALDH3B2 [PMID 3741411, 6884990, 10884298, 12239217, 12543708, 12810727 and 1 more]; ALDOB [PMID 2996495, 3042787, 6284103, 6298387, 6765112, 12626877]; ALDOC [PMID 2996495, 3042787, 6284103, 6298387, 6765112, 12626877]; BAAT [PMID 3741411, 6884990, 9153233, 10092594, 10578051, 10817395 and 11 more]; CFAP410 [PMID 340460, 2115809, 2923620, 3042787, 3338458, 8401296 and 6 more]; CHAT [PMID 3741411, 6884990, 10861222, 10884298, 12239217, 12543708 and 1 more]; CMAS [PMID 1964451, 2249689, 9689047, 10052592]; COASY [PMID 3741411, 6884990, 10884298, 12239217, 12543708, 15026425]; CPT1A [PMID 44, 1988962, 3741411, 3955080, 6884990, 7551818 and 36 more]; CPT1B [PMID 44, 1988962, 3741411, 3955080, 6884990, 7551818 and 36 more].
ALPL catalyses a step that follows the step catalysed by CPT1C [PMID 44, 1988962, 3741411, 3955080, 6884990, 7551818 and 36 more]; CPT2 [PMID 44, 1988962, 3741411, 3955080, 6884990, 7551818 and 36 more]; DGAT1 [PMID 3741411, 6884990, 10884298, 11481335, 12239217, 12543708 and 1 more]; DGAT2 [PMID 3741411, 6884990, 10884298, 11481335, 12239217, 12543708 and 1 more]; ELOVL4 [PMID 3741411, 6884990, 10884298, 11138005, 12239217, 12543708 and 2 more]; ENPP1 [PMID 3741411, 6884990, 10884298, 12239217, 12543708, 15026425]; FASN [PMID 2669958, 3741411, 6884990, 10884298, 11756679, 12239217 and 3 more]; GAD1 [PMID 3741411, 6884990, 10884298, 12239217, 12543708, 15026425]; GAD2 [PMID 3741411, 6884990, 10884298, 12239217, 12543708, 15026425]; GNPAT [PMID 3741411, 6884990, 9459311, 10884298, 12239217, 12543708 and 1 more]; GNPNAT1 [PMID 3741411, 6884990, 10884298, 12239217, 12543708, 15026425]; GPAT4 [PMID 3741411, 6884990, 10884298, 12239217, 12543708, 15026425]; GPD1 [PMID 3042787, 7772607, 11385633]; GPD2 [PMID 1924964, 2009071, 2884217, 3042787, 3741411, 6884990 and 8 more]; HIBCH [PMID 3741411, 6884990, 8824301, 10884298, 12239217, 12543708 and 1 more]; HMGCR [PMID 3741411, 6833883, 6884990, 10884298, 12239217, 12543708 and 3 more]; HMGCS1 [PMID 1358203, 3741411, 6884990, 10884298, 12239217, 12543708 and 1 more]; HMGCS2 [PMID 1358203, 3741411, 6884990, 10884298, 12239217, 12543708 and 1 more]; IDH1 [PMID 1735445, 1988962, 2355017, 3741411, 6361812, 6884990 and 5 more]; IDH2 [PMID 1735445, 1988962, 2355017, 3741411, 6361812, 6884990 and 5 more]; LEFTY1 [PMID 438652, 3741411, 6173037, 6884990, 10749848, 10884298 and 3 more]; MARK1 [PMID 340460, 2115809, 2923620, 3042787, 3338458, 8401296 and 6 more]; MOGAT1 [PMID 3741411, 6884990, 10884298, 12239217, 12543708, 15026425]; MOGAT2 [PMID 3741411, 6884990, 10884298, 12239217, 12543708, 15026425]; NUDT12 [PMID 3741411, 6884990, 10884298, 12239217, 12543708, 15026425].
ALPL catalyses a step that follows the step catalysed by PFKL [PMID 340460, 2115809, 2923620, 3042787, 3338458, 8401296 and 6 more]; PFKM [PMID 340460, 2115809, 2923620, 3042787, 3338458, 8401296 and 6 more]; PFKP [PMID 340460, 2115809, 2923620, 3042787, 3338458, 8401296 and 6 more]; PIGW [PMID 3741411, 6884990, 10884298, 12239217, 12543708, 14517336 and 1 more]; PNPO [PMID 2198022, 3042787, 4052378, 4084320, 6952783, 10214945]; PYCR1 [PMID 438652, 3741411, 6173037, 6884990, 10749848, 10884298 and 3 more]; PYCR2 [PMID 438652, 3741411, 6173037, 6884990, 10749848, 10884298 and 3 more]; PYCR3 [PMID 438652, 3741411, 6173037, 6884990, 10749848, 10884298 and 3 more]; QPRT [PMID 422125, 1577759, 1964451, 2249689, 4288894, 4803836 and 2 more]; RRM1 [PMID 1324004, 2206910, 3741411, 6884990, 10884298, 12239217 and 7 more]; RRM2 [PMID 1324004, 2206910, 3741411, 6884990, 10884298, 12239217 and 7 more]; RRM2B [PMID 1324004, 2206910, 3741411, 6884990, 10884298, 12239217 and 7 more]; SAT1 [PMID 3741411, 6884990, 10884298, 12239217, 12543708, 12803540 and 1 more]; SAT2 [PMID 3741411, 6884990, 10884298, 12239217, 12543708, 12803540 and 1 more]; SLC10A2 [PMID 3741411, 6469982, 6884990, 7592981, 8132774, 9109432 and 5 more]; SLC25A16 [PMID 3741411, 6884990, 10884298, 12239217, 12543708, 14598172 and 1 more]; SLC27A2 [PMID 3741411, 6884990, 10884298, 12239217, 12543708, 15026425]; SLC33A1 [PMID 3741411, 6884990, 10884298, 12239217, 12543708, 15026425]; SLC35A1 [PMID 1964451, 2249689, 9010752, 9644260, 10052592, 12759756]; SLC36A1 [PMID 3741411, 6884990, 10884298, 12239217, 12543708, 15026425 and 5 more]; SLC6A6 [PMID 1324004, 2206910, 3741411, 6884990, 8010975, 10884298 and 8 more]; SLC7A9 [PMID 3741411, 6884990, 10884298, 11076394, 11076396, 12239217 and 3 more]; SLCO1A2 [PMID 3741411, 6884990, 9007731, 9334206, 10884298, 12239217 and 3 more]; SLCO1B1 [PMID 3741411, 6884990, 9007731, 9334206, 10884298, 12239217 and 3 more]; SLCO4A1 [PMID 3741411, 6884990, 9007731, 9334206, 10884298, 12239217 and 3 more].
ALPL catalyses a step that follows the step catalysed by SOAT1 [PMID 3741411, 6884990, 8407899, 10884298, 12239217, 12543708 and 2 more]; SOAT2 [PMID 3741411, 6884990, 10884298, 12239217, 12543708, 15026425]; SPTLC1 [PMID 3741411, 6884990, 10884298, 12239217, 12543708, 15026425]; SPTLC2 [PMID 3741411, 6884990, 10884298, 12239217, 12543708, 15026425].
ALPL catalyses a step that precedes the step catalysed by AACS [PMID 3741411, 6884990, 10843999, 10884298, 12239217, 12543708 and 2 more]; ABCB11 [PMID 3741411, 6884990, 9738950, 9806540, 9813153, 10884298 and 3 more]; ACAT2 [PMID 3741411, 6884990, 10884298, 12239217, 12543708, 15026425]; ACLY [PMID 2295639, 3741411, 6884990, 10884298, 12239217, 12543708 and 1 more]; ACOT12 [PMID 238571, 2901103, 3741411, 6884990, 10843999, 10884298 and 4 more]; ACOT6 [PMID 3741411, 6884990, 9153233, 10092594, 10578051, 10817395 and 10 more]; ACSBG2 [PMID 3741411, 6884990, 10884298, 12239217, 12543708, 15026425 and 2 more]; ACSL1 [PMID 1531127, 3741411, 6884990, 10884298, 12239217, 12543708 and 2 more]; ACSL3 [PMID 1531127, 3741411, 6884990, 10884298, 12239217, 12543708 and 2 more]; ACSL4 [PMID 3741411, 6884990, 10884298, 12239217, 12543708, 15026425 and 1 more]; ACSL5 [PMID 1531127, 3741411, 6884990, 10884298, 12239217, 12543708 and 1 more]; ACSS2 [PMID 3741411, 6884990, 10843999, 10884298, 12239217, 12543708 and 2 more]; ALDH1A3 [PMID 3741411, 6884990, 10884298, 12239217, 12543708, 12810727 and 1 more]; ALDH3A1 [PMID 3741411, 6884990, 10884298, 12239217, 12543708, 12810727 and 1 more]; ALDH3B1 [PMID 3741411, 6884990, 10884298, 12239217, 12543708, 12810727 and 1 more]; ALDH3B2 [PMID 3741411, 6884990, 10884298, 12239217, 12543708, 12810727 and 1 more]; BAAT [PMID 3741411, 6884990, 9153233, 10092594, 10578051, 10817395 and 11 more]; CHAT [PMID 3741411, 6884990, 10861222, 10884298, 12239217, 12543708 and 1 more]; CPT1A [PMID 44, 3741411, 3955080, 6884990, 7551818, 7977144 and 34 more]; CPT1B [PMID 44, 3741411, 3955080, 6884990, 7551818, 7977144 and 34 more]; CPT1C [PMID 44, 3741411, 3955080, 6884990, 7551818, 7977144 and 34 more]; CPT2 [PMID 44, 3741411, 3955080, 6884990, 7551818, 7977144 and 34 more]; ENPP1 [PMID 3741411, 6884990, 10884298, 12239217, 12543708, 15026425]; FASN [PMID 3741411, 6884990, 10884298, 11756679, 12239217, 12543708 and 2 more]; GLYCTK [PMID 3741411, 4561013, 6884990, 10884298, 12239217, 12543708 and 2 more].
ALPL catalyses a step that precedes the step catalysed by GPD2 [PMID 1924964, 2009071, 2884217, 3741411, 6884990, 7341659 and 5 more]; IDH1 [PMID 1735445, 1988962, 2355017, 3741411, 6361812, 6884990 and 5 more]; IDH2 [PMID 1735445, 1988962, 2355017, 3741411, 6361812, 6884990 and 5 more]; LEFTY1 [PMID 438652, 3741411, 6173037, 6884990, 10749848, 10884298 and 3 more]; NUDT12 [PMID 3741411, 6884990, 10884298, 12239217, 12543708, 15026425]; PYCR1 [PMID 438652, 3741411, 6173037, 6884990, 10749848, 10884298 and 3 more]; PYCR2 [PMID 438652, 3741411, 6173037, 6884990, 10749848, 10884298 and 3 more]; PYCR3 [PMID 438652, 3741411, 6173037, 6884990, 10749848, 10884298 and 3 more]; QPRT [PMID 422125, 1577759, 1964451, 2249689, 4288894, 4803836 and 2 more]; SLC25A16 [PMID 3741411, 6884990, 10884298, 12239217, 12543708, 14598172 and 1 more]; SLC27A2 [PMID 3741411, 6884990, 10884298, 11591435, 12239217, 12543708 and 5 more]; SLC27A3 [PMID 3741411, 6884990, 10884298, 12239217, 12543708, 15026425 and 4 more]; SLC27A4 [PMID 9, 2009, 3741411, 6884990, 10518211, 10884298 and 9 more]; SLC27A5 [PMID 3741411, 6884990, 10884298, 12239217, 12543708, 15026425 and 4 more]; SLC27A6 [PMID 3741411, 6884990, 10884298, 12239217, 12543708, 15026425 and 4 more]; SLC35A1 [PMID 1964451, 2249689, 9010752, 9644260, 10052592, 12759756]; SLC6A6 [PMID 3741411, 6884990, 8010975, 10884298, 12239217, 12543708 and 2 more]; SLC7A9 [PMID 3741411, 6884990, 10884298, 11076394, 11076396, 12239217 and 3 more]; SLCO1A2 [PMID 3741411, 6884990, 9007731, 9334206, 10884298, 12239217 and 3 more]; SLCO1B1 [PMID 3741411, 6884990, 9007731, 9334206, 10884298, 12239217 and 3 more]; SLCO4A1 [PMID 3741411, 6884990, 9007731, 9334206, 10884298, 12239217 and 3 more].
ALPL controls consumption of 3-methoxy-4-hydroxyphenylglycolaldehyde [PMID 17379813, 18621017]; CMP-N-acetyl-beta-neuraminate(2-) [PMID 1964451, 2249689, 10052592]; CMP-N-glycoloyl-beta-neuraminate(2-) [PMID 1964451, 2249689, 10052592]; choloyl-CoA(4-) [PMID 3741411, 6884990, 10884298, 12239217, 12543708, 15026425]; coenzyme A(4-) [PMID 3741411, 6884990, 10884298, 12239217, 12543708, 15026425]; glycerone phosphate(2-) [PMID 3042787]; taurine [PMID 3741411, 6884990, 10884298, 12239217, 12543708, 15026425]; taurocholate [PMID 3741411, 6884990, 10884298, 12239217, 12543708, 15026425]; vanillylmandelate [PMID 17379813, 18621017].
ALPL controls production of 3-methoxy-4-hydroxyphenylglycolaldehyde [PMID 17379813, 18621017]; CMP-N-acetyl-beta-neuraminate(2-) [PMID 1964451, 2249689, 10052592]; CMP-N-glycoloyl-beta-neuraminate(2-) [PMID 1964451, 2249689, 10052592]; choloyl-CoA(4-) [PMID 3741411, 6884990, 10884298, 12239217, 12543708, 15026425]; coenzyme A(4-) [PMID 3741411, 6884990, 10884298, 12239217, 12543708, 15026425]; dihydroxyacetone [PMID 3042787]; taurine [PMID 3741411, 6884990, 10884298, 12239217, 12543708, 15026425]; taurocholate [PMID 3741411, 6884990, 10884298, 12239217, 12543708, 15026425]; vanillylmandelate [PMID 17379813, 18621017].